PAN complex
Organism: Saccharomyces cerevisiae S288C
Source: CYC2008 curated catalogue

Subunits:
1. PAN2
2. PAN3

Method: Two-hybrid,Affinity Capture-Western,Co-purification
References: PMID 8816488